# Apramycin (USAN/INN)
KEGG drug D02322

Properties
- Formula: C21H41N5O11
- Exact mass: 539.2803
- Mol weight: 539.58
- Source: Streptomyces tenebrarius

Efficacy
- Antibacterial, Protein biosynthesis inhibitor

Targets
- 30S ribosomal subunit

Pathways of the targets
- Ribosome (ko03010)

Interactions
- Biosynthesis
- map00524  Neomycin, kanamycin and gentamicin biosynthesis

Class
- Antibacterial
- DG01447  Aminoglycoside antibiotic

Classification
- Drug groups > Antibacterial > DG01447  Aminoglycoside antibiotic
- Antimicrobials > Antibacterials > Protein biosynthesis inhibitor > Aminoglycoside
- Antimicrobials abbreviations > Antibacterials > Protein biosynthesis inhibitor > Aminoglycoside

Comment
- Same as: C01555

Cross-references
- CAS: 37321-09-8
- PubChem: 7849381
- ChEBI: 2790
- PDB-CCD: AM2[PDBj]
- LigandBox: D02322
- J-GLOBAL: J139.315D
